4-(4-(3-adamantan-1-ylureido)cyclohexyloxy)benzoic acid
Homo sapiens, Comparative Toxicogenomics Database, MeSH C524106

4-(4-(3-adamantan-1-ylureido)cyclohexyloxy)benzoic acid results in decreased expression of mRNA:
- FASN, IL6 (PMID 23305094)

4-(4-(3-adamantan-1-ylureido)cyclohexyloxy)benzoic acid results in decreased expression of protein:
- FASN, IL6 (PMID 23305094)
